KRT86: innate immunity interactions
Curated in InnateDB. Organism: Homo sapiens.

- KRT86 interacts with EGR1 (physical association; KRT86 dna). chromatin immunoprecipitation assay, prostate cancer cell line, PMID 19032775